Organism: Pseudomonas aeruginosa PAO1
Source: PAMDB

Proteins:
Glycerol kinase (glpK, PA3582); probable carbohydrate kinase (PA3579); Aerobic glycerol-3-phosphate dehydrogenase (glpD, PA3584); probable FAD-dependent glycerol-3-phosphate dehydrogenase (PA3025)

Metabolites:
dihydroxyacetone+phosphate; ATP; glycerol; H+; sn-glycerol+3-phosphate; ADP

Pathway: glycerol degradation I (PWY-4261)